A lipid-related gene of Drosophila melanogaster (LIPID MAPS Proteome Database).

GO component: Facid phosphatase activity (IEA)
Domains: Histidine acid phosphatase, eukaryotic; Histidine phosphatase superfamily; Histidine phosphatase superfamily, clade-2

The entry described above is Mipp2, Multiple inositol polyphosphate phosphatase 2 (Drosophila melanogaster).